Pathway: L-methionine biosynthesis via de novo pathway
Organism: Streptococcus thermophilus (strain ATCC BAA-250 / LMG 18311)

Class: Amino-acid biosynthesis

Sub-pathway: O-acetyl-L-homoserine from L-homoserine
Step 1 of 1: Homoserine O-acetyltransferase, gene metAA (stu1222), UniProt Q5M3Y7, EC 2.3.1.31
  L-homoserine + acetyl-CoA = O-acetyl-L-homoserine + CoA [RHEA:13701]
  Location: Cytoplasm
  Function: Transfers an acetyl group from acetyl-CoA to L-homoserine, forming acetyl-L-homoserine.
  Evidence for the pathway: by sequence model
